Tetradecanoylphorbol Acetate (part 18 of 18)
Oryctolagus cuniculus, Comparative Toxicogenomics Database, MeSH D013755

- [Tetradecanoylphorbol Acetate co-treated with Ionomycin] results in decreased expression of USP3 mRNA (PMID 25613284)
- [Tetradecanoylphorbol Acetate co-treated with Ionomycin] results in decreased expression of USP32 mRNA (PMID 25613284)
- [Tetradecanoylphorbol Acetate co-treated with Ionomycin] affects the expression of USP36 mRNA (PMID 25613284)
- [Tetradecanoylphorbol Acetate co-treated with Ionomycin] results in decreased expression of USP40 mRNA (PMID 25613284)
- [Tetradecanoylphorbol Acetate co-treated with Ionomycin] results in increased expression of USP42 mRNA (PMID 25613284)
- [Tetradecanoylphorbol Acetate co-treated with Ionomycin] results in increased expression of USP45 mRNA (PMID 25613284)
- [Tetradecanoylphorbol Acetate co-treated with Ionomycin] results in increased expression of USP48 mRNA (PMID 25613284)
- [Tetradecanoylphorbol Acetate co-treated with Ionomycin] results in decreased expression of USP8 mRNA (PMID 25613284)
- [Tetradecanoylphorbol Acetate co-treated with Ionomycin] results in increased expression of UTP11 mRNA (PMID 25613284)
- [Tetradecanoylphorbol Acetate co-treated with Ionomycin] results in increased expression of UTP14A mRNA (PMID 25613284)
- [Tetradecanoylphorbol Acetate co-treated with Ionomycin] results in increased expression of UTP15 mRNA (PMID 25613284)
- [Tetradecanoylphorbol Acetate co-treated with Ionomycin] results in increased expression of UTP20 mRNA (PMID 25613284)
- [Tetradecanoylphorbol Acetate co-treated with Ionomycin] results in increased expression of UTP23 mRNA (PMID 25613284)
- [Tetradecanoylphorbol Acetate co-treated with Ionomycin] results in increased expression of UTP3 mRNA (PMID 25613284)
- [Tetradecanoylphorbol Acetate co-treated with Ionomycin] results in increased expression of UTP4 mRNA (PMID 25613284)
- [Tetradecanoylphorbol Acetate co-treated with Ionomycin] results in increased expression of UTP6 mRNA (PMID 25613284)
- [Tetradecanoylphorbol Acetate co-treated with Ionomycin] results in decreased expression of UTRN mRNA (PMID 25613284)
- [Tetradecanoylphorbol Acetate co-treated with Ionomycin] results in decreased expression of UVRAG mRNA (PMID 25613284)
- [Tetradecanoylphorbol Acetate co-treated with Ionomycin] results in increased expression of UXS1 mRNA (PMID 25613284)
- [Tetradecanoylphorbol Acetate co-treated with Ionomycin] results in increased expression of UXT mRNA (PMID 25613284)
- [Tetradecanoylphorbol Acetate co-treated with Ionomycin] results in increased expression of VAMP1 mRNA (PMID 25613284)
- [Tetradecanoylphorbol Acetate co-treated with Ionomycin] results in decreased expression of VAMP5 mRNA (PMID 25613284)
- [Tetradecanoylphorbol Acetate co-treated with Ionomycin] results in decreased expression of VAMP7 mRNA (PMID 25613284)
- [Tetradecanoylphorbol Acetate co-treated with Ionomycin] results in decreased expression of VAMP8 mRNA (PMID 25613284)
- [Tetradecanoylphorbol Acetate co-treated with Ionomycin] results in increased expression of VARS1 mRNA (PMID 25613284)
- [Tetradecanoylphorbol Acetate co-treated with Ionomycin] results in decreased expression of VASH1 mRNA (PMID 25613284)
- [Tetradecanoylphorbol Acetate co-treated with Ionomycin] results in decreased expression of VAT1 mRNA (PMID 25613284)
- [Tetradecanoylphorbol Acetate co-treated with Ionomycin] results in decreased expression of VAV1 mRNA (PMID 25613284)
- [Tetradecanoylphorbol Acetate co-treated with Ionomycin] results in decreased expression of VAV3 mRNA (PMID 25613284)
- [Tetradecanoylphorbol Acetate co-treated with Ionomycin] results in increased expression of VBP1 mRNA (PMID 25613284)
- [Tetradecanoylphorbol Acetate co-treated with Ionomycin] results in decreased expression of VCAN mRNA (PMID 25613284)
- [Tetradecanoylphorbol Acetate co-treated with Ionomycin] results in increased expression of VCF1 mRNA (PMID 25613284)
- [Tetradecanoylphorbol Acetate co-treated with Ionomycin] results in decreased expression of VCPIP1 mRNA (PMID 25613284)
- [Tetradecanoylphorbol Acetate co-treated with Ionomycin] affects the expression of VDAC1 mRNA (PMID 25613284)
- [Tetradecanoylphorbol Acetate co-treated with Ionomycin] results in increased expression of VDAC2 mRNA (PMID 25613284)
- [Tetradecanoylphorbol Acetate co-treated with Ionomycin] results in increased expression of VEGFA mRNA (PMID 25613284)
- [Tetradecanoylphorbol Acetate co-treated with Ionomycin] results in decreased expression of VEZF1 mRNA (PMID 25613284)
- [Tetradecanoylphorbol Acetate co-treated with Ionomycin] results in decreased expression of VGLL4 mRNA (PMID 25613284)
- [Tetradecanoylphorbol Acetate co-treated with Ionomycin] results in decreased expression of VIM mRNA (PMID 25613284)
- [Tetradecanoylphorbol Acetate co-treated with Ionomycin] results in decreased expression of VKORC1 mRNA (PMID 25613284)
- [Tetradecanoylphorbol Acetate co-treated with Ionomycin] results in increased expression of VKORC1L1 mRNA (PMID 25613284)
- [Tetradecanoylphorbol Acetate co-treated with Ionomycin] results in decreased expression of VMA12 mRNA (PMID 25613284)
- [Tetradecanoylphorbol Acetate co-treated with Ionomycin] results in increased expression of VMP1 mRNA (PMID 25613284)
- [Tetradecanoylphorbol Acetate co-treated with Ionomycin] affects the expression of VNN1 mRNA (PMID 25613284)
- [Tetradecanoylphorbol Acetate co-treated with Ionomycin] results in decreased expression of VPS13D mRNA (PMID 25613284)
- [Tetradecanoylphorbol Acetate co-treated with Ionomycin] results in decreased expression of VPS16 mRNA (PMID 25613284)
- [Tetradecanoylphorbol Acetate co-treated with Ionomycin] results in increased expression of VPS26A mRNA (PMID 25613284)
- [Tetradecanoylphorbol Acetate co-treated with Ionomycin] results in decreased expression of VPS26B mRNA (PMID 25613284)
- [Tetradecanoylphorbol Acetate co-treated with Ionomycin] results in decreased expression of VPS28 mRNA (PMID 25613284)
- [Tetradecanoylphorbol Acetate co-treated with Ionomycin] results in increased expression of VPS29 mRNA (PMID 25613284)
- [Tetradecanoylphorbol Acetate co-treated with Ionomycin] results in decreased expression of VPS33A mRNA (PMID 25613284)
- [Tetradecanoylphorbol Acetate co-treated with Ionomycin] results in increased expression of VPS35 mRNA (PMID 25613284)
- [Tetradecanoylphorbol Acetate co-treated with Ionomycin] results in decreased expression of VPS39 mRNA (PMID 25613284)
- [Tetradecanoylphorbol Acetate co-treated with Ionomycin] results in decreased expression of VPS45 mRNA (PMID 25613284)
- [Tetradecanoylphorbol Acetate co-treated with Ionomycin] results in decreased expression of VPS52 mRNA (PMID 25613284)
- [Tetradecanoylphorbol Acetate co-treated with Ionomycin] results in decreased expression of VPS53 mRNA (PMID 25613284)
- [Tetradecanoylphorbol Acetate co-treated with Ionomycin] results in decreased expression of VPS54 mRNA (PMID 25613284)
- [Tetradecanoylphorbol Acetate co-treated with Ionomycin] results in increased expression of VRK1 mRNA (PMID 25613284)
- [Tetradecanoylphorbol Acetate co-treated with Ionomycin] results in decreased expression of VRK2 mRNA (PMID 25613284)
- [Tetradecanoylphorbol Acetate co-treated with Ionomycin] results in decreased expression of VSIG2 mRNA (PMID 25613284)
- [Tetradecanoylphorbol Acetate co-treated with Ionomycin] results in decreased expression of VSIG4 mRNA (PMID 25613284)
- [Tetradecanoylphorbol Acetate co-treated with Ionomycin] results in decreased expression of VTI1B mRNA (PMID 25613284)
- [Tetradecanoylphorbol Acetate co-treated with Ionomycin] results in increased expression of WARS1 mRNA (PMID 25613284)
- [Tetradecanoylphorbol Acetate co-treated with Ionomycin] results in decreased expression of WASF3 mRNA (PMID 25613284)
- [Tetradecanoylphorbol Acetate co-treated with Ionomycin] results in decreased expression of WASHC2C mRNA (PMID 25613284)
- [Tetradecanoylphorbol Acetate co-treated with Ionomycin] results in decreased expression of WASHC3 mRNA (PMID 25613284)
- [Tetradecanoylphorbol Acetate co-treated with Ionomycin] results in decreased expression of WASHC4 mRNA (PMID 25613284)
- [Tetradecanoylphorbol Acetate co-treated with Ionomycin] results in decreased expression of WASHC5 mRNA (PMID 25613284)
- [Tetradecanoylphorbol Acetate co-treated with Ionomycin] results in increased expression of WBP11 mRNA (PMID 25613284)
- [Tetradecanoylphorbol Acetate co-treated with Ionomycin] results in increased expression of WBP4 mRNA (PMID 25613284)
- [Tetradecanoylphorbol Acetate co-treated with Ionomycin] results in increased expression of WDFY1 mRNA (PMID 25613284)
- [Tetradecanoylphorbol Acetate co-treated with Ionomycin] results in decreased expression of WDFY2 mRNA (PMID 25613284)
- [Tetradecanoylphorbol Acetate co-treated with Ionomycin] results in decreased expression of WDFY3 mRNA (PMID 25613284)
- [Tetradecanoylphorbol Acetate co-treated with Ionomycin] results in increased expression of WDHD1 mRNA (PMID 25613284)
- [Tetradecanoylphorbol Acetate co-treated with Ionomycin] results in decreased expression of WDR1 mRNA (PMID 25613284)
- [Tetradecanoylphorbol Acetate co-treated with Ionomycin] results in increased expression of WDR12 mRNA (PMID 25613284)
- [Tetradecanoylphorbol Acetate co-treated with Ionomycin] results in increased expression of WDR25 mRNA (PMID 25613284)
- [Tetradecanoylphorbol Acetate co-treated with Ionomycin] results in increased expression of WDR3 mRNA (PMID 25613284)
- [Tetradecanoylphorbol Acetate co-treated with Ionomycin] affects the expression of WDR35 mRNA (PMID 25613284)
- [Tetradecanoylphorbol Acetate co-treated with Ionomycin] results in increased expression of WDR36 mRNA (PMID 25613284)
- [Tetradecanoylphorbol Acetate co-treated with Ionomycin] results in increased expression of WDR43 mRNA (PMID 25613284)
- [Tetradecanoylphorbol Acetate co-treated with Ionomycin] results in decreased expression of WDR44 mRNA (PMID 25613284)
- [Tetradecanoylphorbol Acetate co-treated with Ionomycin] results in increased expression of WDR47 mRNA (PMID 25613284)
- [Tetradecanoylphorbol Acetate co-treated with Ionomycin] results in increased expression of WDR54 mRNA (PMID 25613284)
- [Tetradecanoylphorbol Acetate co-treated with Ionomycin] results in decreased expression of WDR7 mRNA (PMID 25613284)
- [Tetradecanoylphorbol Acetate co-treated with Ionomycin] results in increased expression of WDR73 mRNA (PMID 25613284)
- [Tetradecanoylphorbol Acetate co-treated with Ionomycin] results in increased expression of WDR75 mRNA (PMID 25613284)
- [Tetradecanoylphorbol Acetate co-treated with Ionomycin] results in increased expression of WDR77 mRNA (PMID 25613284)
- [Tetradecanoylphorbol Acetate co-treated with Ionomycin] results in decreased expression of WDR83 mRNA (PMID 25613284)
- [Tetradecanoylphorbol Acetate co-treated with Ionomycin] results in decreased expression of WDSUB1 mRNA (PMID 25613284)
- [Tetradecanoylphorbol Acetate co-treated with Ionomycin] results in increased expression of WEE1 mRNA (PMID 25613284)
- [Tetradecanoylphorbol Acetate co-treated with Ionomycin] results in decreased expression of WFDC2 mRNA (PMID 25613284)
- [Tetradecanoylphorbol Acetate co-treated with Ionomycin] results in decreased expression of WHRN mRNA (PMID 25613284)
- [Tetradecanoylphorbol Acetate co-treated with Ionomycin] results in decreased expression of WIPF1 mRNA (PMID 25613284)
- [Tetradecanoylphorbol Acetate co-treated with Ionomycin] results in decreased expression of WIPI1 mRNA (PMID 25613284)
- [Tetradecanoylphorbol Acetate co-treated with Ionomycin] results in increased expression of WIZ mRNA (PMID 25613284)
- [Tetradecanoylphorbol Acetate co-treated with Ionomycin] results in increased expression of WSB1 mRNA (PMID 25613284)
- [Tetradecanoylphorbol Acetate co-treated with Ionomycin] results in increased expression of WSB2 mRNA (PMID 25613284)
- [Tetradecanoylphorbol Acetate co-treated with Ionomycin] results in increased expression of WSCD1 mRNA (PMID 25613284)
- [Tetradecanoylphorbol Acetate co-treated with Ionomycin] results in decreased expression of WWC2 mRNA (PMID 25613284)
- [Tetradecanoylphorbol Acetate co-treated with Ionomycin] results in decreased expression of WWP2 mRNA (PMID 25613284)
- [Tetradecanoylphorbol Acetate co-treated with Ionomycin] results in decreased expression of XAF1 mRNA (PMID 25613284)
- [Tetradecanoylphorbol Acetate co-treated with Ionomycin] results in decreased expression of XBP1 mRNA (PMID 25613284)
- [Tetradecanoylphorbol Acetate co-treated with Ionomycin] results in decreased expression of XCR1 mRNA (PMID 25613284)
- [Tetradecanoylphorbol Acetate co-treated with Ionomycin] results in decreased expression of XKRX mRNA (PMID 25613284)
- [Tetradecanoylphorbol Acetate co-treated with Ionomycin] results in decreased expression of XPC mRNA (PMID 25613284)
- [Tetradecanoylphorbol Acetate co-treated with Ionomycin] results in increased expression of XPNPEP3 mRNA (PMID 25613284)
- [Tetradecanoylphorbol Acetate co-treated with Ionomycin] affects the expression of XPO1 mRNA (PMID 25613284)
- [Tetradecanoylphorbol Acetate co-treated with Ionomycin] results in increased expression of XPO5 mRNA (PMID 25613284)
- [Tetradecanoylphorbol Acetate co-treated with Ionomycin] results in decreased expression of XPO6 mRNA (PMID 25613284)
- [Tetradecanoylphorbol Acetate co-treated with Ionomycin] results in increased expression of XPOT mRNA (PMID 25613284)
- [Tetradecanoylphorbol Acetate co-treated with Ionomycin] affects the expression of XRCC1 mRNA (PMID 25613284)
- [Tetradecanoylphorbol Acetate co-treated with Ionomycin] results in increased expression of XRCC2 mRNA (PMID 25613284)
- [Tetradecanoylphorbol Acetate co-treated with Ionomycin] results in increased expression of XRN2 mRNA (PMID 25613284)
- [Tetradecanoylphorbol Acetate co-treated with Ionomycin] results in increased expression of YAE1 mRNA (PMID 25613284)
- [Tetradecanoylphorbol Acetate co-treated with Ionomycin] results in increased expression of YAF2 mRNA (PMID 25613284)
- [Tetradecanoylphorbol Acetate co-treated with Ionomycin] results in increased expression of YARS1 mRNA (PMID 25613284)
- [Tetradecanoylphorbol Acetate co-treated with Ionomycin] results in increased expression of YARS2 mRNA (PMID 25613284)
- [Tetradecanoylphorbol Acetate co-treated with Ionomycin] results in increased expression of YBX1 mRNA (PMID 25613284)
- [Tetradecanoylphorbol Acetate co-treated with Ionomycin] results in increased expression of YBX3 mRNA (PMID 25613284)
- [Tetradecanoylphorbol Acetate co-treated with Ionomycin] results in decreased expression of YIPF3 mRNA (PMID 25613284)
- [Tetradecanoylphorbol Acetate co-treated with Ionomycin] results in decreased expression of YPEL1 mRNA (PMID 25613284)
- [Tetradecanoylphorbol Acetate co-treated with Ionomycin] results in decreased expression of YPEL2 mRNA (PMID 25613284)
- [Tetradecanoylphorbol Acetate co-treated with Ionomycin] results in decreased expression of YPEL3 mRNA (PMID 25613284)
- [Tetradecanoylphorbol Acetate co-treated with Ionomycin] results in decreased expression of YPEL5 mRNA (PMID 25613284)
- [Tetradecanoylphorbol Acetate co-treated with Ionomycin] results in increased expression of YRDC mRNA (PMID 25613284)
- [Tetradecanoylphorbol Acetate co-treated with Ionomycin] results in decreased expression of YTHDC1 mRNA (PMID 25613284)
- [Tetradecanoylphorbol Acetate co-treated with Ionomycin] results in increased expression of YTHDF2 mRNA (PMID 25613284)
- [Tetradecanoylphorbol Acetate co-treated with Ionomycin] results in decreased expression of YWHAB mRNA (PMID 25613284)
- [Tetradecanoylphorbol Acetate co-treated with Ionomycin] results in increased expression of YWHAE mRNA (PMID 25613284)
- [Tetradecanoylphorbol Acetate co-treated with Ionomycin] results in increased expression of YWHAH mRNA (PMID 25613284)
- [Tetradecanoylphorbol Acetate co-treated with Ionomycin] results in increased expression of YWHAQ mRNA (PMID 25613284)
- [Tetradecanoylphorbol Acetate co-treated with Ionomycin] results in decreased expression of ZBED5 mRNA (PMID 25613284)
- [Tetradecanoylphorbol Acetate co-treated with Ionomycin] affects the expression of ZBTB1 mRNA (PMID 25613284)
- [Tetradecanoylphorbol Acetate co-treated with Ionomycin] results in increased expression of ZBTB10 mRNA (PMID 25613284)
- [Tetradecanoylphorbol Acetate co-treated with Ionomycin] results in decreased expression of ZBTB18 mRNA (PMID 25613284)
- [Tetradecanoylphorbol Acetate co-treated with Ionomycin] results in decreased expression of ZBTB20 mRNA (PMID 25613284)
- [Tetradecanoylphorbol Acetate co-treated with Ionomycin] results in increased expression of ZBTB21 mRNA (PMID 25613284)
- [Tetradecanoylphorbol Acetate co-treated with Ionomycin] results in increased expression of ZBTB32 mRNA (PMID 25613284)
- [Tetradecanoylphorbol Acetate co-treated with Ionomycin] results in decreased expression of ZBTB4 mRNA (PMID 25613284)
- [Tetradecanoylphorbol Acetate co-treated with Ionomycin] affects the expression of ZBTB43 mRNA (PMID 25613284)
- [Tetradecanoylphorbol Acetate co-treated with Ionomycin] results in decreased expression of ZBTB48 mRNA (PMID 25613284)
- [Tetradecanoylphorbol Acetate co-treated with Ionomycin] results in increased expression of ZBTB49 mRNA (PMID 25613284)
- [Tetradecanoylphorbol Acetate co-treated with Ionomycin] results in increased expression of ZBTB8OS mRNA (PMID 25613284)
- [Tetradecanoylphorbol Acetate co-treated with Ionomycin] results in decreased expression of ZC3H10 mRNA (PMID 25613284)
- [Tetradecanoylphorbol Acetate co-treated with Ionomycin] results in decreased expression of ZC3H12A mRNA (PMID 25613284)
- [Tetradecanoylphorbol Acetate co-treated with Ionomycin] results in increased expression of ZC3H12C mRNA (PMID 25613284)
- [Tetradecanoylphorbol Acetate co-treated with Ionomycin] results in increased expression of ZC3H14 mRNA (PMID 25613284)
- [Tetradecanoylphorbol Acetate co-treated with Ionomycin] results in decreased expression of ZC3H7B mRNA (PMID 25613284)
- [Tetradecanoylphorbol Acetate co-treated with Ionomycin] results in increased expression of ZC3H8 mRNA (PMID 25613284)
- [Tetradecanoylphorbol Acetate co-treated with Ionomycin] results in increased expression of ZC3HC1 mRNA (PMID 25613284)
- [Tetradecanoylphorbol Acetate co-treated with Ionomycin] results in increased expression of ZCCHC10 mRNA (PMID 25613284)
- [Tetradecanoylphorbol Acetate co-treated with Ionomycin] results in increased expression of ZCCHC2 mRNA (PMID 25613284)
- [Tetradecanoylphorbol Acetate co-treated with Ionomycin] results in increased expression of ZCCHC9 mRNA (PMID 25613284)
- [Tetradecanoylphorbol Acetate co-treated with Ionomycin] results in decreased expression of ZCWPW1 mRNA (PMID 25613284)
- [Tetradecanoylphorbol Acetate co-treated with Ionomycin] results in decreased expression of ZDHHC14 mRNA (PMID 25613284)
- [Tetradecanoylphorbol Acetate co-treated with Ionomycin] results in decreased expression of ZDHHC20 mRNA (PMID 25613284)
- [Tetradecanoylphorbol Acetate co-treated with Ionomycin] affects the expression of ZEB1 mRNA (PMID 25613284)
- [Tetradecanoylphorbol Acetate co-treated with Ionomycin] results in increased expression of ZFAND1 mRNA (PMID 25613284)
- [Tetradecanoylphorbol Acetate co-treated with Ionomycin] results in decreased expression of ZFAND2B mRNA (PMID 25613284)
- [Tetradecanoylphorbol Acetate co-treated with Ionomycin] results in increased expression of ZFAND6 mRNA (PMID 25613284)
- [Tetradecanoylphorbol Acetate co-treated with Ionomycin] results in decreased expression of ZFHX3 mRNA (PMID 25613284)
- [Tetradecanoylphorbol Acetate co-treated with Ionomycin] affects the expression of ZFP36 mRNA (PMID 25613284)
- [Tetradecanoylphorbol Acetate co-treated with Ionomycin] results in increased expression of ZFP36L1 mRNA (PMID 25613284)
- [Tetradecanoylphorbol Acetate co-treated with Ionomycin] results in decreased expression of ZFP90 mRNA (PMID 25613284)
- [Tetradecanoylphorbol Acetate co-treated with Ionomycin] results in increased expression of ZFR mRNA (PMID 25613284)
- [Tetradecanoylphorbol Acetate co-treated with Ionomycin] results in decreased expression of ZFYVE16 mRNA (PMID 25613284)
- [Tetradecanoylphorbol Acetate co-treated with Ionomycin] results in decreased expression of ZFYVE26 mRNA (PMID 25613284)
- [Tetradecanoylphorbol Acetate co-treated with Ionomycin] results in decreased expression of ZFYVE27 mRNA (PMID 25613284)
- [Tetradecanoylphorbol Acetate co-treated with Ionomycin] results in increased expression of ZGRF1 mRNA (PMID 25613284)
- [Tetradecanoylphorbol Acetate co-treated with Ionomycin] results in decreased expression of ZMAT5 mRNA (PMID 25613284)
- [Tetradecanoylphorbol Acetate co-treated with Ionomycin] results in increased expression of ZMPSTE24 mRNA (PMID 25613284)
- [Tetradecanoylphorbol Acetate co-treated with Ionomycin] results in decreased expression of ZMYM2 mRNA (PMID 25613284)
- [Tetradecanoylphorbol Acetate co-treated with Ionomycin] results in decreased expression of ZMYND11 mRNA (PMID 25613284)
- [Tetradecanoylphorbol Acetate co-treated with Ionomycin] results in increased expression of ZMYND19 mRNA (PMID 25613284)
- [Tetradecanoylphorbol Acetate co-treated with Ionomycin] results in decreased expression of ZNF112 mRNA (PMID 25613284)
- [Tetradecanoylphorbol Acetate co-treated with Ionomycin] results in decreased expression of ZNF148 mRNA (PMID 25613284)
- [Tetradecanoylphorbol Acetate co-treated with Ionomycin] results in decreased expression of ZNF174 mRNA (PMID 25613284)
- [Tetradecanoylphorbol Acetate co-treated with Ionomycin] results in decreased expression of ZNF180 mRNA (PMID 25613284)
- [Tetradecanoylphorbol Acetate co-treated with Ionomycin] results in decreased expression of ZNF189 mRNA (PMID 25613284)
- [Tetradecanoylphorbol Acetate co-treated with Ionomycin] results in increased expression of ZNF200 mRNA (PMID 25613284)
- [Tetradecanoylphorbol Acetate co-treated with Ionomycin] results in decreased expression of ZNF205 mRNA (PMID 25613284)
- [Tetradecanoylphorbol Acetate co-treated with Ionomycin] results in increased expression of ZNF207 mRNA (PMID 25613284)
- [Tetradecanoylphorbol Acetate co-treated with Ionomycin] results in decreased expression of ZNF212 mRNA (PMID 25613284)
- [Tetradecanoylphorbol Acetate co-treated with Ionomycin] results in decreased expression of ZNF217 mRNA (PMID 25613284)
- [Tetradecanoylphorbol Acetate co-treated with Ionomycin] results in decreased expression of ZNF219 mRNA (PMID 25613284)
- [Tetradecanoylphorbol Acetate co-treated with Ionomycin] results in increased expression of ZNF239 mRNA (PMID 25613284)
- [Tetradecanoylphorbol Acetate co-treated with Ionomycin] results in decreased expression of ZNF24 mRNA (PMID 25613284)
- [Tetradecanoylphorbol Acetate co-treated with Ionomycin] results in increased expression of ZNF260 mRNA (PMID 25613284)
- [Tetradecanoylphorbol Acetate co-treated with Ionomycin] results in decreased expression of ZNF263 mRNA (PMID 25613284)
- [Tetradecanoylphorbol Acetate co-treated with Ionomycin] results in increased expression of ZNF280C mRNA (PMID 25613284)
- [Tetradecanoylphorbol Acetate co-treated with Ionomycin] results in increased expression of ZNF281 mRNA (PMID 25613284)
- [Tetradecanoylphorbol Acetate co-treated with Ionomycin] results in decreased expression of ZNF292 mRNA (PMID 25613284)
- [Tetradecanoylphorbol Acetate co-treated with Ionomycin] results in decreased expression of ZNF3 mRNA (PMID 25613284)
- [Tetradecanoylphorbol Acetate co-treated with Ionomycin] results in decreased expression of ZNF318 mRNA (PMID 25613284)
- [Tetradecanoylphorbol Acetate co-treated with Ionomycin] results in decreased expression of ZNF32 mRNA (PMID 25613284)
- [Tetradecanoylphorbol Acetate co-treated with Ionomycin] results in increased expression of ZNF326 mRNA (PMID 25613284)
- [Tetradecanoylphorbol Acetate co-treated with Ionomycin] results in increased expression of ZNF331 mRNA (PMID 25613284)
- [Tetradecanoylphorbol Acetate co-treated with Ionomycin] results in decreased expression of ZNF333 mRNA (PMID 25613284)
- [Tetradecanoylphorbol Acetate co-treated with Ionomycin] results in increased expression of ZNF346 mRNA (PMID 25613284)
- [Tetradecanoylphorbol Acetate co-treated with Ionomycin] results in decreased expression of ZNF354A mRNA (PMID 25613284)
- [Tetradecanoylphorbol Acetate co-treated with Ionomycin] results in decreased expression of ZNF362 mRNA (PMID 25613284)
- [Tetradecanoylphorbol Acetate co-treated with Ionomycin] results in decreased expression of ZNF366 mRNA (PMID 25613284)
- [Tetradecanoylphorbol Acetate co-treated with Ionomycin] results in decreased expression of ZNF395 mRNA (PMID 25613284)
- [Tetradecanoylphorbol Acetate co-treated with Ionomycin] results in decreased expression of ZNF462 mRNA (PMID 25613284)
- [Tetradecanoylphorbol Acetate co-treated with Ionomycin] results in decreased expression of ZNF471 mRNA (PMID 25613284)
- [Tetradecanoylphorbol Acetate co-treated with Ionomycin] results in decreased expression of ZNF500 mRNA (PMID 25613284)
- [Tetradecanoylphorbol Acetate co-treated with Ionomycin] results in increased expression of ZNF507 mRNA (PMID 25613284)
- [Tetradecanoylphorbol Acetate co-treated with Ionomycin] results in decreased expression of ZNF516 mRNA (PMID 25613284)
- [Tetradecanoylphorbol Acetate co-treated with Ionomycin] results in decreased expression of ZNF576 mRNA (PMID 25613284)
- [Tetradecanoylphorbol Acetate co-treated with Ionomycin] results in decreased expression of ZNF592 mRNA (PMID 25613284)
- [Tetradecanoylphorbol Acetate co-treated with Ionomycin] results in increased expression of ZNF593 mRNA (PMID 25613284)
- [Tetradecanoylphorbol Acetate co-treated with Ionomycin] results in decreased expression of ZNF608 mRNA (PMID 25613284)
- [Tetradecanoylphorbol Acetate co-treated with Ionomycin] results in decreased expression of ZNF618 mRNA (PMID 25613284)
- [Tetradecanoylphorbol Acetate co-treated with Ionomycin] results in increased expression of ZNF622 mRNA (PMID 25613284)
- [Tetradecanoylphorbol Acetate co-treated with Ionomycin] results in increased expression of ZNF639 mRNA (PMID 25613284)
- [Tetradecanoylphorbol Acetate co-treated with Ionomycin] results in decreased expression of ZNF644 mRNA (PMID 25613284)
- [Tetradecanoylphorbol Acetate co-treated with Ionomycin] results in decreased expression of ZNF652 mRNA (PMID 25613284)
- [Tetradecanoylphorbol Acetate co-treated with Ionomycin] results in decreased expression of ZNF688 mRNA (PMID 25613284)
- [Tetradecanoylphorbol Acetate co-treated with Ionomycin] results in increased expression of ZNF7 mRNA (PMID 25613284)
- [Tetradecanoylphorbol Acetate co-treated with Ionomycin] results in decreased expression of ZNF710 mRNA (PMID 25613284)
- [Tetradecanoylphorbol Acetate co-treated with Ionomycin] results in decreased expression of ZNF74 mRNA (PMID 25613284)
- [Tetradecanoylphorbol Acetate co-treated with Ionomycin] results in decreased expression of ZNF782 mRNA (PMID 25613284)
- [Tetradecanoylphorbol Acetate co-treated with Ionomycin] results in increased expression of ZNF827 mRNA (PMID 25613284)
- [Tetradecanoylphorbol Acetate co-treated with Ionomycin] results in decreased expression of ZNF831 mRNA (PMID 25613284)
- [Tetradecanoylphorbol Acetate co-treated with Ionomycin] results in decreased expression of ZNFX1 mRNA (PMID 25613284)
- [Tetradecanoylphorbol Acetate co-treated with Ionomycin] results in increased expression of ZNHIT6 mRNA (PMID 25613284)
- [Tetradecanoylphorbol Acetate co-treated with Ionomycin] results in increased expression of ZPBP mRNA (PMID 25613284)
- [Tetradecanoylphorbol Acetate co-treated with Ionomycin] results in increased expression of ZPR1 mRNA (PMID 25613284)
- [Tetradecanoylphorbol Acetate co-treated with Ionomycin] results in increased expression of ZRANB2 mRNA (PMID 25613284)
- [Tetradecanoylphorbol Acetate co-treated with Ionomycin] results in decreased expression of ZSCAN18 mRNA (PMID 25613284)
- [Tetradecanoylphorbol Acetate co-treated with Ionomycin] results in decreased expression of ZSCAN20 mRNA (PMID 25613284)
- [Tetradecanoylphorbol Acetate co-treated with Ionomycin] results in increased expression of ZSCAN25 mRNA (PMID 25613284)
- [Tetradecanoylphorbol Acetate co-treated with Ionomycin] results in decreased expression of ZSWIM5 mRNA (PMID 25613284)
- [Tetradecanoylphorbol Acetate co-treated with Ionomycin] results in increased expression of ZSWIM6 mRNA (PMID 25613284)
- [Tetradecanoylphorbol Acetate co-treated with Ionomycin] results in decreased expression of ZUP1 mRNA (PMID 25613284)
- [Tetradecanoylphorbol Acetate co-treated with Ionomycin] results in increased expression of ZW10 mRNA (PMID 25613284)
- [Tetradecanoylphorbol Acetate co-treated with Ionomycin] results in increased expression of ZWILCH mRNA (PMID 25613284)
- [Tetradecanoylphorbol Acetate co-treated with Ionomycin] results in decreased expression of ZYX mRNA (PMID 25613284)
- [Tetradecanoylphorbol Acetate co-treated with Ionomycin] results in increased expression of ZZZ3 mRNA (PMID 25613284)
